One subsystem of iPC815, a genome-scale metabolic model of Yersinia pestis CO92: 100 reactions and 50 genes.

1. 2',3'-cyclic-nucleotide phosphodiesterase (UMP) (periplasm), EC 3.1.4.16
   2',3'-Cyclic UMP + H2O -> 3 UMP + H+  (periplasm)
   Genes: YPO_RS18620

2. 2',3'-cyclic-nucleotide phosphodiesterase (CMP) (periplasm), EC 3.1.4.16
   2',3'-Cyclic CMP + H2O -> 3 CMP + H+  (periplasm)
   Genes: YPO_RS18620

3. 3'-nucleotidase (CMP) (periplasm), EC 3.1.3.6
   3 CMP + H2O -> Cytidine + Phosphate  (periplasm)
   Genes: YPO_RS18620

4. 2',3'-cyclic-nucleotide phosphodiesterase (AMP) (periplasm), EC 3.1.4.16
   2',3'-Cyclic AMP + H2O -> 3 AMP + H+  (periplasm)
   Genes: YPO_RS18620

5. 3'-nucleotidase (AMP) (periplasm), EC 3.1.3.6
   3 AMP + H2O -> Adenosine + Phosphate  (periplasm)
   Genes: YPO_RS18620

6. 2',3'-cyclic-nucleotide phosphodiesterase (GMP) (periplasm), EC 3.1.4.16
   2',3'-Cyclic GMP + H2O -> Guanosine 3 phosphate + H+  (periplasm)
   Genes: YPO_RS18620

7. 3'-nucleotidase (GMP) (periplasm), EC 3.1.3.6
   Guanosine 3 phosphate + H2O -> Guanosine + Phosphate  (periplasm)
   Genes: YPO_RS18620

8. 3-keto-L-gulonate kinase, EC 2.7.1.53
   3-Dehydro-L-gulonate + ATP -> 3-keto-L-gulonate-6-phosphate + ADP + H+  (cytosol)
   Genes: YPO_RS18620

9. Adentylate kinase (GTP), EC 2.7.4.10, 2.7.4.4
   AMP + GTP <-> ADP + GDP  (cytosol)
   Genes: adk

10. Adentylate kinase (ITP)
   AMP + ITP <-> ADP + IDP  (cytosol)
   Genes: adk

11. Adenylate cyclase, EC 4.6.1.1
   ATP -> CAMP + Diphosphate  (cytosol)
   Genes: YPO_RS20325

12. ADPribose diphosphatase, EC 3.6.1.13
   ADPribose + H2O -> AMP + 2 H+ + Alpha-D-Ribose 5-phosphate  (cytosol)
   Genes: nudE

13. AMP nucleosidase, EC 3.2.2.4
   AMP + H2O -> Adenine + Alpha-D-Ribose 5-phosphate  (cytosol)
   Genes: YPO_RS12445

14. Adenine phosphoribosyltransferase, EC 2.4.2.8, 2.4.2.7
   Adenine + 5-Phospho-alpha-D-ribose 1-diphosphate -> AMP + Diphosphate  (cytosol)
   Genes: apt

15. Purine-nucleoside phosphorylase (Adenosine), EC 2.4.2.1
   Adenosine + Phosphate <-> Adenine + Alpha-D-Ribose 1-phosphate  (cytosol)
   Genes: deoD

16. Purine-nucleoside phosphorylase (Deoxyadenosine), EC 2.4.2.1
   Deoxyadenosine + Phosphate <-> 2-Deoxy-D-ribose 1-phosphate + Adenine  (cytosol)
   Genes: deoD

17. Deoxyuridine phosphorylase, EC 2.4.2.3, 2.4.2.1, 2.4.2.4, 2.4.2.2
   Deoxyuridine + Phosphate <-> 2-Deoxy-D-ribose 1-phosphate + Uracil  (cytosol)
   Genes: deoD

18. Purine-nucleoside phosphorylase (Deoxyguanosine), EC 2.4.2.1, 2.4.2.4
   Deoxyguanosine + Phosphate <-> 2-Deoxy-D-ribose 1-phosphate + Guanine  (cytosol)
   Genes: xapA or deoD

19. Purine-nucleoside phosphorylase (Deoxyinosine), EC 2.4.2.1, 2.4.2.4
   Deoxyinosine + Phosphate <-> 2-Deoxy-D-ribose 1-phosphate + Hypoxanthine  (cytosol)
   Genes: xapA or deoD

20. Hypoxanthine phosphoribosyltransferase (Hypoxanthine), EC 2.4.2.8
   Hypoxanthine + 5-Phospho-alpha-D-ribose 1-diphosphate -> IMP + Diphosphate  (cytosol)
   Genes: gpt or hpt

21. 5'-nucleotidase (IMP), EC 3.1.3.5, 3.1.3.99
   H2O + IMP -> Inosine + Phosphate  (cytosol)
   Genes: surE

22. Insosine kinase, EC 2.7.1.73
   ATP + Inosine -> ADP + H+ + IMP  (cytosol)
   Genes: YPO_RS16435

23. Purine-nucleoside phosphorylase (Inosine), EC 2.4.2.15, 2.4.2.1
   Inosine + Phosphate <-> Hypoxanthine + Alpha-D-Ribose 1-phosphate  (cytosol)
   Genes: xapA or deoD

24. Purine-nucleoside phosphorylase (Guanosine), EC 2.4.2.15, 2.4.2.1
   Guanosine + Phosphate <-> Guanine + Alpha-D-Ribose 1-phosphate  (cytosol)
   Genes: xapA or deoD

25. Guanine phosphoribosyltransferase, EC 2.4.2.8, 2.4.2.7, 2.4.2.22
   Guanine + 5-Phospho-alpha-D-ribose 1-diphosphate -> GMP + Diphosphate  (cytosol)
   Genes: gpt or hpt

26. Guanylate kinase (GMP:ATP), EC 2.7.4.8
   ATP + GMP <-> ADP + GDP  (cytosol)
   Genes: gmk

27. 5'-nucleotidase (GMP), EC 3.1.3.5
   GMP + H2O -> Guanosine + Phosphate  (cytosol)
   Genes: surE

28. Guanosine kinase, EC 2.7.1.73
   ATP + Guanosine -> ADP + GMP + H+  (cytosol)
   Genes: YPO_RS16435

29. Purine-nucleoside phosphorylase (Xanthosine), EC 2.4.2.1, 2.4.2.-
   Phosphate + Xanthosine <-> Alpha-D-Ribose 1-phosphate + Xanthine  (cytosol)
   Genes: xapA

30. Pyrimidine-nucleoside phosphorylase (uracil), EC 2.4.2.3, 2.4.2.2
   Phosphate + Uridine <-> Alpha-D-Ribose 1-phosphate + Uracil  (cytosol)
   Genes: udp

31. Uracil phosphoribosyltransferase, EC 2.4.2.9
   5-Phospho-alpha-D-ribose 1-diphosphate + Uracil -> Diphosphate + UMP  (cytosol)
   Genes: upp

32. 5'-nucleotidase (UMP), EC 3.1.3.5
   H2O + UMP -> Phosphate + Uridine  (cytosol)
   Genes: surE or yjjG

33. Uridine kinase (GTP:Uridine), EC 2.7.1.48
   GTP + Uridine -> GDP + H+ + UMP  (cytosol)
   Genes: udk

34. UMP kinase, EC 2.7.4.4, 2.7.4.22, 2.7.4.14
   ATP + UMP <-> ADP + UDP  (cytosol)
   Genes: cmk or pyrH

35. Xanthine phosphoribosyltransferase, EC 2.4.2.8, 2.4.2.22
   5-Phospho-alpha-D-ribose 1-diphosphate + Xanthine -> Diphosphate + Xanthosine 5'-phosphate  (cytosol)
   Genes: gpt

36. 5'-nucleotidase (XMP), EC 3.1.3.5
   H2O + Xanthosine 5'-phosphate -> Phosphate + Xanthosine  (cytosol)
   Genes: surE

37. Ap4A hydrolase, EC 3.6.1.41
   P1,P4-Bis(5'-adenosyl) tetraphosphate + H2O -> 2 ADP + 2 H+  (cytosol)
   Genes: apaH

38. Ap5A hydrolase, EC 3.6.1.61
   P1,P5-Bis(5'-adenosyl) pentaphosphate + H2O -> ADP + ATP + 2 H+  (cytosol)
   Genes: apaH

39. Cytosine deaminase, EC 3.5.4.1
   Cytosine + H2O + H+ -> Ammonium + Uracil  (cytosol)
   Genes: YPO_RS01820

40. Cytidylate kinase (CMP), EC 2.7.4.25, 2.7.4.14
   ATP + CMP <-> ADP + CDP  (cytosol)
   Genes: cmk

41. Nucleoside-diphosphate kinase (ATP:CDP), EC 2.7.4.6
   ATP + CDP <-> ADP + CTP  (cytosol)
   Genes: ndk or adk

42. Nucleoside-triphosphatase (CTP), EC 3.6.1.5, 3.6.1.15
   CTP + H2O -> CDP + H+ + Phosphate  (cytosol)
   Genes: rsgA

43. Ribonucleoside-diphosphate reductase (CDP), EC 1.17.4.1
   CDP + Reduced thioredoxin -> DCDP + H2O + Oxidized thioredoxin  (cytosol)
   Genes: trxC or trxA

44. Nucleoside-diphosphate kinase (ATP:dCDP), EC 2.7.4.6
   ATP + DCDP <-> ADP + DCTP  (cytosol)
   Genes: adk or ndk

45. DCTP deaminase, EC 3.5.4.13
   DCTP + H2O + H+ -> DUTP + Ammonium  (cytosol)
   Genes: dcd

46. DUTP diphosphatase, EC 3.6.1.-, 3.6.1.23, 3.6.1.9
   DUTP + H2O -> DUMP + H+ + Diphosphate  (cytosol)
   Genes: dut

47. 5'-nucleotidase (dUMP), EC 3.1.3.5, 3.1.3.89
   DUMP + H2O -> Deoxyuridine + Phosphate  (cytosol)
   Genes: yfbR or surE or yjjG

48. Deoxyuridine kinase (ATP:Deoxyuridine), EC 2.7.1.145, 2.7.1.21
   ATP + Deoxyuridine -> ADP + DUMP + H+  (cytosol)
   Genes: YPO_RS11880

49. Thymidylate synthase, EC 2.1.1.45
   DUMP + 5,10-Methylenetetrahydrofolate -> 7,8-Dihydrofolate + DTMP  (cytosol)
   Genes: thyA

50. DTMP kinase, EC 2.7.4.13, 2.7.4.12, 2.7.4.9
   ATP + DTMP <-> ADP + DTDP  (cytosol)
   Genes: tmk

51. Nucleoside-diphosphate kinase (ATP:dTDP), EC 2.7.4.6
   ATP + DTDP <-> ADP + DTTP  (cytosol)
   Genes: adk or ndk

52. Nucleoside triphosphate pyrophosphorylase (dttp), EC 3.6.1.19, 3.6.1.9
   DTTP + H2O -> DTMP + H+ + Diphosphate  (cytosol)
   Genes: mazG

53. 5'-nucleotidase (dTMP), EC 3.1.3.35, 3.1.3.89, 3.1.3.5
   DTMP + H2O -> Phosphate + Thymidine  (cytosol)
   Genes: yfbR or surE or yjjG

54. Thymidine kinase (ATP:thymidine), EC 2.7.1.145, 2.7.1.21
   ATP + Thymidine -> ADP + DTMP + H+  (cytosol)
   Genes: YPO_RS11880

55. Uridylate kinase (dUMP), EC 2.7.4.13, 2.7.4.4, 2.7.4.9
   ATP + DUMP <-> ADP + DUDP  (cytosol)
   Genes: pyrH

56. Nucleoside-diphosphate kinase (ATP:dUDP), EC 2.7.4.6
   ATP + DUDP <-> ADP + DUTP  (cytosol)
   Genes: adk or ndk

57. Nucleoside triphosphate pyrophosphorylase (dctp), EC 3.6.1.9, 3.6.1.12, 3.6.1.65
   DCTP + H2O -> DCMP + H+ + Diphosphate  (cytosol)
   Genes: mazG or YPO_RS11820

58. 5'-nucleotidase (dCMP), EC 3.1.3.5, 3.1.3.89
   DCMP + H2O -> Deoxycytidine + Phosphate  (cytosol)
   Genes: yfbR or surE

59. Deoxycytidine deaminase, EC 3.5.4.5
   Deoxycytidine + H2O + H+ -> Deoxyuridine + Ammonium  (cytosol)
   Genes: cdd

60. Ribonucleoside-diphosphate reductase (CDP) (glutaredoxin)
   CDP + Glutaredoxin (reduced) -> DCDP + Glutaredoxin (oxidized) + H2O  (cytosol)
   Genes: (grxC and (nrdE and nrdF)) or (YPO_RS12910 and (nrdE and nrdF)) or (YPO_RS07615 and (nrdE and nrdF))

61. Nucleoside triphosphate pyrophosphorylase (ctp), EC 3.6.1.8, 3.6.1.9, 3.6.1.65
   CTP + H2O -> CMP + H+ + Diphosphate  (cytosol)
   Genes: mazG or YPO_RS11820

62. Ribonucleoside-triphosphate reductase (CTP) (flavodoxin)
   CTP + Flavodoxin (reduced) - obsolete -> DCTP + Flavodoxin (oxidized) - obsolete + H2O  (cytosol)
   Genes: (fldB and fpr and nrdD and nrdG) or (fldB and nrdD) or (fldA and nrdD) or (fldA and fpr and nrdD and nrdG)

63. Gp4G hydrolase
   P1,P4-Bis(5'-guanosyl) tetraphosphate + H2O -> 2 GDP + 2 H+  (cytosol)
   Genes: apaH

64. Nucleoside-diphosphate kinase (ATP:GDP), EC 2.7.4.6
   ATP + GDP <-> ADP + GTP  (cytosol)
   Genes: adk or ndk

65. Nicotinate-nucleotide adenylyltransferase, EC 2.7.7.18, 2.7.7.1
   ATP + H+ + Nicotinate D-ribonucleotide <-> Deamino-NAD+ + Diphosphate  (cytosol)
   Genes: nadD

66. Nucleoside-diphosphate kinase (ATP:UDP), EC 2.7.4.6
   ATP + UDP <-> ADP + UTP  (cytosol)
   Genes: adk or ndk

67. Nucleoside triphosphate pyrophosphorylase (utp), EC 3.6.1.8, 3.6.1.9
   H2O + UTP -> H+ + Diphosphate + UMP  (cytosol)
   Genes: mazG

68. Ribonucleoside-triphosphate reductase (UTP) (flavodoxin)
   Flavodoxin (reduced) - obsolete + UTP -> DUTP + Flavodoxin (oxidized) - obsolete + H2O  (cytosol)
   Genes: (fldB and fpr and nrdD and nrdG) or (fldB and nrdD) or (fldA and nrdD) or (fldA and fpr and nrdD and nrdG)

69. 5'-nucleotidase (CMP), EC 3.1.3.5, 3.1.3.91
   CMP + H2O -> Cytidine + Phosphate  (cytosol)
   Genes: surE

70. Cytidine deaminase, EC 3.5.4.5
   Cytidine + H2O + H+ -> Ammonium + Uridine  (cytosol)
   Genes: cdd

71. Cytidine kinase (GTP), EC 2.7.1.48, 2.7.1.213
   Cytidine + GTP -> CMP + GDP + H+  (cytosol)
   Genes: udk

72. 5'-nucleotidase (AMP), EC 3.1.3.5
   AMP + H2O -> Adenosine + Phosphate  (cytosol)
   Genes: surE

73. Adenosine kinase, EC 2.7.1.74, 2.7.1.20
   Adenosine + ATP -> ADP + AMP + H+  (cytosol)
   Genes: adk

74. Nucleoside-triphosphatase (ITP), EC 3.6.1.5
   H2O + ITP -> H+ + IDP + Phosphate  (cytosol)
   Genes: rsgA

75. Nucleoside-triphosphatase (GTP), EC 3.6.1.5, 3.6.5.5, 3.6.1.15, 3.6.5.3, 3.6.5.1, 3.6.5.2, 3.6.5.6, 3.6.5.4
   GTP + H2O -> GDP + H+ + Phosphate  (cytosol)
   Genes: rsgA

76. Nucleoside-triphosphatase (GTP) (periplasm), EC 3.6.1.5, 3.6.5.5, 3.6.1.15, 3.6.5.3, 3.6.5.1, 3.6.5.2, 3.6.5.6, 3.6.5.4
   GTP + H2O -> GDP + H+ + Phosphate  (periplasm)
   Genes: YPO_RS09230

77. Nucleoside triphosphate pyrophosphorylase (ditp), EC 3.6.1.66, 3.6.1.-
   DITP(4-) + H2O -> DIMP C10H12N4O7P + H+ + Diphosphate  (cytosol)
   Genes: YPO_RS05665

78. 5'-nucleotidase (dIMP)
   DIMP C10H12N4O7P + H2O -> Deoxyinosine + Phosphate  (cytosol)
   Genes: yfbR or surE

79. Nucleoside triphosphate pyrophosphorylase (xtp), EC 3.6.1.66, 3.6.1.-
   H2O + XTP -> H+ + Diphosphate + Xanthosine 5'-phosphate  (cytosol)
   Genes: YPO_RS05665

80. Nucleoside triphosphate pyrophosphorylase (gtp), EC 3.6.1.8, 3.6.1.-, 3.6.1.9
   GTP + H2O -> GMP + H+ + Diphosphate  (cytosol)
   Genes: mazG or mutT

81. Nucleoside triphosphate pyrophosphorylase (atp), EC 3.6.1.8, 3.6.1.9
   ATP + H2O -> AMP + H+ + Diphosphate  (cytosol)
   Genes: mazG

82. Nucleoside triphosphate pyrophosphorylase (itp), EC 3.6.1.8, 3.6.1.-, 3.6.1.9
   H2O + ITP -> H+ + IMP + Diphosphate  (cytosol)
   Genes: YPO_RS05665

83. Nucleoside triphosphate tripolyhydrolase
   GTP + H2O -> Guanosine + Inorganic triphosphate  (cytosol)
   Genes: dgt

84. Ribonucleoside-diphosphate reductase (UDP), EC 1.17.4.1
   Reduced thioredoxin + UDP -> DUDP + H2O + Oxidized thioredoxin  (cytosol)
   Genes: trxC or trxA

85. Ribonucleoside-diphosphate reductase (UDP) (glutaredoxin)
   Glutaredoxin (reduced) + UDP -> DUDP + Glutaredoxin (oxidized) + H2O  (cytosol)
   Genes: (grxC and (nrdE and nrdF)) or (YPO_RS12910 and (nrdE and nrdF)) or (YPO_RS07615 and (nrdE and nrdF))

86. Ribonucleoside-triphosphate reductase (ATP) (flavodoxin)
   ATP + Flavodoxin (reduced) - obsolete -> DATP + Flavodoxin (oxidized) - obsolete + H2O  (cytosol)
   Genes: (fldB and fpr and nrdD and nrdG) or (fldB and nrdD) or (fldA and nrdD) or (fldA and fpr and nrdD and nrdG)

87. Nucleoside-diphosphate kinase (ATP:dADP), EC 2.7.4.6
   ATP + DADP <-> ADP + DATP  (cytosol)
   Genes: adk or ndk

88. Nucleoside triphosphate pyrophosphorylase (datp), EC 3.6.1.19, 3.6.1.9
   DATP + H2O -> DAMP + H+ + Diphosphate  (cytosol)
   Genes: mazG or nudB

89. Deoxyadenylate kinase, EC 2.7.4.11, 2.7.4.13, 2.7.4.3
   ATP + DAMP <-> ADP + DADP  (cytosol)
   Genes: adk

90. 5'-nucleotidase (dAMP), EC 3.1.3.5, 3.1.3.89
   DAMP + H2O -> Deoxyadenosine + Phosphate  (cytosol)
   Genes: yfbR or surE

91. Ribonucleoside-triphosphate reductase (GTP) (flavodoxin)
   Flavodoxin (reduced) - obsolete + GTP -> DGTP + Flavodoxin (oxidized) - obsolete + H2O  (cytosol)
   Genes: (fldB and fpr and nrdD and nrdG) or (fldB and nrdD) or (fldA and nrdD) or (fldA and fpr and nrdD and nrdG)

92. Nucleoside-diphosphate kinase (ATP:dGDP), EC 2.7.4.6
   ATP + DGDP <-> ADP + DGTP  (cytosol)
   Genes: adk or ndk

93. Nucleoside triphosphate pyrophosphorylase (dgtp), EC 3.6.1.-, 3.6.1.19, 3.6.1.9
   DGTP + H2O -> DGMP + H+ + Diphosphate  (cytosol)
   Genes: mazG or mutT

94. Deoxyguanylate kinase (dGMP:ATP), EC 2.7.4.13, 2.7.4.12, 2.7.4.8
   ATP + DGMP <-> ADP + DGDP  (cytosol)
   Genes: gmk

95. 5'-nucleotidase (dGMP), EC 3.1.3.5, 3.1.3.89
   DGMP + H2O -> Deoxyguanosine + Phosphate  (cytosol)
   Genes: yfbR or surE

96. Nucleoside triphosphate tripolyhydrolase, EC 3.1.5.1
   DGTP + H2O -> Deoxyguanosine + Inorganic triphosphate  (cytosol)
   Genes: dgt

97. Ribonucleoside-diphosphate reductase (ADP), EC 1.17.4.1
   ADP + Reduced thioredoxin -> DADP + H2O + Oxidized thioredoxin  (cytosol)
   Genes: trxA or trxC

98. Ribonucleoside-diphosphate reductase (ADP) (glutaredoxin)
   ADP + Glutaredoxin (reduced) -> DADP + Glutaredoxin (oxidized) + H2O  (cytosol)
   Genes: (YPO_RS12910 and (nrdE and nrdF)) or (YPO_RS07615 and (nrdE and nrdF)) or (grxC and (nrdE and nrdF))

99. Ribonucleoside-diphosphate reductase (GDP), EC 1.17.4.1
   GDP + Reduced thioredoxin -> DGDP + H2O + Oxidized thioredoxin  (cytosol)
   Genes: trxC or trxA

100. Ribonucleoside-diphosphate reductase (GDP) (glutaredoxin)
   GDP + Glutaredoxin (reduced) -> DGDP + Glutaredoxin (oxidized) + H2O  (cytosol)
   Genes: (grxC and (nrdE and nrdF)) or (YPO_RS12910 and (nrdE and nrdF)) or (YPO_RS07615 and (nrdE and nrdF))

Genes: gmk, YPO_RS18620, adk, YPO_RS20325, nudE, apt, YPO_RS12445, apaH, YPO_RS01820, cdd, udk, cmk, dcd, tmk, YPO_RS11880, deoD, dut, gpt, hpt, YPO_RS16435, ndk, nadD, yfbR, surE, yjjG, rsgA, YPO_RS09230, mazG, mutT, YPO_RS05665, YPO_RS11820, nudB, dgt, xapA, udp, trxC, trxA, grxC, nrdE, nrdF, YPO_RS12910, YPO_RS07615, fldB, fpr, nrdD, nrdG, fldA, thyA, pyrH, upp

Subsystem: Nucleotide Salvage Pathway